tetramethrin
organism not stated, Comparative Toxicogenomics Database, MeSH C009424

Tetramethrin affects the expression of:
- PLAUR, SERPINE1 (PMID 21788198)

Tetramethrin results in decreased expression of:
- CCL2 (PMID 21788198)

Tetramethrin results in increased expression of mRNA:
- NR3C1 (PMID 24518828)

Tetramethrin results in decreased activity of protein:
- THRB (PMID 20410157)
